Curated chemical-gene interactions, Comparative Toxicogenomics Database
Organism: Homo sapiens

Interactions in context:
- the compound inhibits the reaction [Progesterone binds to PGR protein] (PMID 9144411)
- [Progesterone co-treated with the compound] results in decreased expression of PGR mRNA (PMID 9144411)
- UGT1A6 protein results in increased glucuronidation of the compound (PMID 7786300)
- UGT1A7 protein results in increased glucuronidation of the compound (PMID 7786300)

Compound: 6-hydroxychrysene (MeSH C087203)
